Pathway figure: Quantitative 13C‐isotope labelling‐based analysis to elucidate the influence of environmental parameters on the production of fermentative aromas during wine fermentation
Paper: Quantitative 13C‐isotope labelling‐based analysis to elucidate the influence of environmental parameters on the production of fermentative aromas during wine fermentation. Stéphanie Rollero, et al. Microb Biotechnol. 2017 Nov;10(6):1649-1662. PMC5658611, F3
Text mining of the figure suggests these Homo sapiens genes: SLC6A7, FAM3B

Caption: Flux partitioning around the valine metabolism at 2 mg l−1 phytosterols and three different levels of assimilable nitrogen.The distribution of fluxes around these metabolic routes was investigated using isotopic filiation experiments with 13C‐labelled valine. Portion of consumed valine recovered in proteinogenic leucine and valine: the labelled fraction (light colour) corresponds to the consumed valine directly incorporated into proteins, while the unlabelled fraction (dark colour) represents the proteinogenic amino acids de novo synthetized from CCM precursors. Portion of the valine consumed converted into volatile compounds: the labelled fraction (light colour) corresponds to the fraction of volatile compounds synthetized using carbon from consumed valine, while the unlabelled fraction (dark colour) represents the portion of volatile molecules synthetized from α‐ketoacids through the CCM. Flux partitioning involved in the use of valine during fermentation: the fraction of consumed valine catabolized through a certain pathway was assessed from the molar ratios between the amount of a proteinogenic amino acid or volatile compound labelled and the total amount of consumed amino acid. Isotopic enrichments (defined as the molar ratio between the quantity of labelled compound and the total quantity) are shown above each bar plot. The raw data and details of the calculations are provided in the Supplemental Material. Blue: SM70; orange: SM250; pink: SM425.
